Receptor: Ghr
Organism: Mus musculus
Protein name: Growth hormone receptor

Ligands in cell-cell communication lists:
- Gh: listed by Cain 2020, CellChatDB v2, CellTalkDB, ConnectomeDB2025, Ding 2016, LIANA mouse consensus, NicheNet v1, Yuzwa 2016; GH signalling; secreted signaling; KEGG: mmu04060; inferred from the human pair; PMID 29063103, 12105275, 7862673, 1955498
- Adam17 (Disintegrin and metalloproteinase domain-containing protein 17): listed by CellTalkDB, NicheNet v1; predicted; PMID 14519102
- GH2: listed by Yuzwa 2016
- Mtch1 (Mitochondrial carrier homolog 1): listed by Ding 2016
- Ptprc (Receptor-type tyrosine-protein phosphatase C): listed by NicheNet v1; predicted